Acetaminophen (part 2 of 6)
Rattus norvegicus, Comparative Toxicogenomics Database, MeSH D000082

- Alox5ap, Alpl, Bcl2l1, Ccr1, Cd3d, Cd79b, Cd86, Clec4b2, Crispld2, Ddah1, Eno3, Ggt1, Gng8, Grk5, Hk3, Hpgds, Il1r2, Il1rap, Il9r, Jup, Lat, Ltb4r, Mmp9, Nos2, Nrp1, Rnase6, RT1-DOa, Socs3, St8sia1, Tgm1 (PMID 19784758)
- ABCB1, Abcc3, Calu, Ctsl, Fga, Fgb, Lbp, Mir16-2, Nfkbib, S100a9, Slc2a1, Stat3, Txn1 (PMID 17522070)
- C1qbp, Calm1, Hipk3, Insig1, Itgb1, Mir185, Mir296, Mir330, Mir34c, Mir433, Mir434, Mir484, Tpm1 (PMID 22112502)
- Crk, Des, Eno1, Fgg, Gnb1, Hp, Psma1, Psma5, Psmb7, Rpsa, Serpina3n (PMID 15800402)
- A2m, Alb, Clu, Cyp3a23-3a1, Ddit3, Gsta2, Hprt1, Myc, Odc1, Rplp0 (PMID 12883083)
- Mir10b, Mir122, Mir217, Mir327, Mir351, MIR367, Mir410, Mir503, Mir592, MIR704 (PMID 22363424)
- Akr7a3, Btg2, Gadd45a, Igfbp1, Mt1a, Nqo1, Orm1, Prkcb (PMID 15120968)
- Apex1, Mgmt, Mpg, Ogg1, Parp1, Pcna, Polb, Polg (PMID 16751229)
- Cyp19a1, Dnmt3a, Nlgn1, Nrxn2 (PMID 25607892)
- Mdh1, Pfkp, Taldo1, Tkt (PMID 15084756)
- Actb, Ccng1, Gapdh (PMID 22563491)
- Asl, Cpt1a, Gstp1 (PMID 11779202)
- Casp3, Havcr1, Nfkb1 (PMID 22093918)
- Cxcl1, Hmox1, Icam1 (PMID 11019995)
- Ghr, IGF1RA, Ngfr (PMID 17088403)
- Abcb1a, Phlda1 (PMID 15976192)
- Abcc1, Abcg2 (PMID 24631341)
- Apoh, Gc (PMID 23288050)
- Casp9, Tp53 (PMID 21807079)
- Cyp2e1, Il6 (PMID 33350580)
- Cyp4a1, Sult1c3 (PMID 18246545)
- Ezh2, Tet1 (PMID 29665328)
- Fhl1, Lmcd1 (PMID 23558518)
- Gclc, Gclm (PMID 11245408)
- Gpx2, Gsta5 (PMID 25242409)
- Gsr, Txnrd1 (PMID 17202758)
- Junb, Ppp1r15a (PMID 18346771)
- Abcc2 (PMID 17126469)
- Ambp (PMID 18779383)
- Arg1 (PMID 8878780)
- Cat (PMID 12965121)
- Cnr1 (PMID 24448467)
- E2f7 (PMID 20732408)
- Grin2c (PMID 23824016)
- Kdr (PMID 17431590)
- Mat2a (PMID 19103213)
- Mir532 (PMID 37308052)
- Mirlet7b (PMID 30125006)
- Pkia (PMID 24910983)
- Tgfb1 (PMID 29441826)
- Tnf (PMID 18597074)

Acetaminophen results in decreased expression of mRNA:
- 4933427D14Rikl, A2m, A3galt2, Aaas, Aass, Abca12, Abcb7, Abcb8, Abce1, Abl1, Ablim3, Acbd5, Accs, Accsl, Ace, Ache, Ackr3, Acot11, Acot2, Acot9, Acp2, Acsf2, Acsf3, Acsl5, Acsl6, Actb, Actr2, Actr8, Acvr1b, Acy3, Acyp1, Adam19, Adam1a, Adam33, Adamts12, Adamts16, Adamts4, Adamtsl3, Adcy4, Adgrd1, Adgrf5, Adgrg1, Adgrv1, Adh7, Adnp, Afap1l1, Afap1l2, Afg2b, Afg3l1, Agap2, Agbl5, Ager, Agfg1, Agpat3, Agtr1a, Agtrap, Ahdc1, Ahrr, Aif1l, Aifm1, Akap12, Akap5, Akap7, Akr1b10, Akr1b7, Akr1b15, Akr1c19, Akt1s1, Akt2, Aldh3a1, Aldh3b1, Alg9, Alk, Alkbh6, Alkbh8, Alpk1, Alx3, Alx4, Amer1, Amhr2, Ampd2, Ampd3, Amt, Amz1, Anapc1, Anapc2, Anapc4, Anapc7, Angpt1, Angptl2, Ankle1, Ankrd11, Ankrd12, Ankrd29, Ankrd34a, Ankrd63, Anks1a, Anks4b, Anlnl1, Ano6, Anp32b, Anp32e, Antxr1, Antxr2, Anxa10, Anxa2, Anxa3, Anxa4, Anxa5, Anxa7, Aopep, Aox1, Ap1m1, Ap1s1, Ap3m1, Ap4s1, Ap5s1, Apbb1, Apex1, Aplnr, Apobec3, Apoc1, Apol11a, Apol3l1, Apool, Areg, Arf4, Arfgap1, Arfgef1, Arhgap11a, Arhgap18, Arhgap19, Arhgap22, Arhgap23, Arhgap28, Arhgap32, Arhgap45, Arhgdib, Arhgef10l, Arhgef2, Arhgef28, Arhgef37, Arhgef39, Arhgef5, Arid1a, Arid2, Arid3a, Arid4b, Ark2c, Arl10 (PMID 33387578)
- Arl2, Arl6, Arl6ip5, Armcx1, Armcx4, Armh3, Arnt2, Arpin, Arrb1, Arsk, Artn, As3mt, Asb12, Asb13, Ascl4, Ash1l, Ash2l, Aspa, Aspm, Atat1, Atf7ip, Atoh8, Atp10b, Atp13a4, Atp1a2, Atp2b4, Atp4a, Atp5f1e, Atp5if1, Atp5mc2, Atp5mf, Atp5pf, mt-Atp6, Atp6v1g2, Atp8b2, Atp8b3, Atp9a, Atxn1, Atxn2, Atxn7l1, Atxn7l2, Aurka, Aven, Axl, Azi2, B3galnt1, B3gnt3, B3gnt5, B3gnt7, B4galt4, B4galt5, B4galt6, B9d2, Baalc, Bach2, Bag2, Bak1, Bap1, Barx2, Bbs10, Bbs12, Bbs2, Bbs7, Bcam, Bcar3, Bcat2, Bccip, Bcl2l12, Bcl3, Bcl9, Bcl9l, Bdh1, Bdh2, Bdkrb1, Bdnf, Bend3, Bend5, Bet1, Bfsp1, Bicdl2, Bicra, Bicral, Birc6, Birc7, Bivm, Bles03, Blnk, Bloc1s1, Bmal2, Bmp4, Bmx, Bnc1, Bnc2, Boc, Bok, Bora, Borcs7, Bpgm, Bptf, Braf, Brcc3, Brd8, Brd9, Brsk1, Bspry, Btbd19, Btbd9, Btc, Btf3, Btf3l4, Btn2a2, Bub1, Bub1b, Bub3, Bysl, Bzw2, C16h19orf44, Clmb, C1d, C1galt1c1, C1qtnf1, C1qtnf5, C1qtnf6, C1r, C1rl, C1s, C2, C2cd4d, C2cd5, C3, C3ar1, C4a, C4b, C5ar2, C9h6orf132, Cabin1, Cacybp, Calcoco1, Cald1, Calhm2, Calhm5, Calm2, Calml3, Calml4, Calr4, Camk2d, Camkk2, Cand1, Cand2, Canx (PMID 33387578)
- Cap1, Capn1, Capn12, Capn2, Capn3, Capn5, Capn6, Capn8, Capza1, Capzb, Ca11, Ca12, Ca13, Ca14, Ca2, Ca3, Ca6, Ca9, Card10, Card14, Card6, Carm1, Carmil1, Carmil2, Cars2, Casp1, Casp6, Casp8, Castor1, Casz1, Catip, Cavin1, Cavin2, Cavin3, Cbfa2t2, Cbr4, Cbx1, Cbx3, Ccar1, Ccar2, Ccbe1, Ccdc102a, Ccdc106, Ccdc12, Ccdc120, Ccdc125, Ccdc149, Ccdc159, Ccdc28b, Ccdc50, Ccdc51, Ccdc59, Ccdc6, Ccdc73, Ccdc74a, Ccdc8, Ccdc80, Ccdc88b, Ccdc88c, Ccdc9b, Cchcr1, Ccl20, Ccl27, Ccl7, Ccn3, Ccna2, Ccnj, Ccr10, Ccz1, Cd101, Cd14, Cd1d1, Cd200, Cd200r1, Cd24, Cd276, Cd2ap, Cd300e, Cd37, Cd38, Cd48, Cd82, Cd9, Cd99l4, Cda, Cdadc1, Cdc14a, Cdc14b, Cdc16, Cdc20, Cdc23, Cdc26, Cdc27, Cdc40, Cdc42, Cdc42bpb, Cdc42bpg, Cdc42ep1, Cdc42ep2, Cdc42ep4, Cdc42ep5, Cdca2, Cdca3, Cdca4, Cdca8, Cdh11, Cdh17, Cdh3, Cdk1, Ldha, Cdk18, Cdk20, Cdk2ap1, Cdk4, Cdk5, Cdk5rap2, Cdk6, Cdkn1b, Cdkn2b, Cdon, Cdx2, Ceacam20, Cebpe, Cebpzos, Cela3b, Celf1, Celsr1, Cenpa, Cenpc, Cenpf, Cenpl, Cenpw, Cep135, Cep295nl, Cep41, Cep70, Cep89, Cept1, Cercam, Cerk, Ces2a, Ces4a, Cetn3, Cfap126, Cfap300, Cfap45, Cfap52, Cfap53, Cfap57, Cfap77, Cfb (PMID 33387578)
- Chac2, Chad, Chchd1, Chchd2, Chd1l, Chd2, Chd3, Chd4, Chd6, Chm, Chmp1b2, Chmp2b, Chmp3, Chmp4bl1, Chmp4c, Chn2, Chordc1, Chpf2, Chrd, Chrna2, Chrnb4, Chst14, Chst15, Ciao2a, Ciita, Cilp, Cimap2, Cipc, Cirsr, Cish, Ckap2l, Ckap4, Ckap5, Cks2, Clasp1, Clasp2, Clcf1, Clcn6, Cldn1, Cldn15, Cldn18, Cldn19, Cldn22, Clec11a, Clec2d, Clec2d2, Clec3b, Clic1, Clic2, Clic3, Clic4, Clip2, Clip3, Cln3, Cln6, Clns1a, Clpx, Clstn1, Cltc, Cmah, Cmklr1, Cmpk1, Cmtm3, Cnksr2, Cnn2, Cnot2, Cnp, Cnpy2, Cnpy4, Cntnap1, Cntnap4, Cntrl, Coa3, Coa5, Coa7, Cobll1, Cog1, Cog3, Col14a1, Col16a1, Col17a1, Col18a1, Col19a1, Col1a1, Col1a2, Col3a1, Col4a3, Col4a4, Col5a1, Colec10, Commd10, Commd2, Commd4, Commd7, Comtd1, Copa, Cope, Cops2, Cops4, Cops8, Copz1, Copz2, Coq4, Coro2b, mt-Co2, Cox20, Cp, Cpa2, Cped1, Cplx2, Cpn1, Cpne1, Cpne3, Cpne5, Cpox, Cpq, Cpsf6, Cpvl, Cpxm1, Cpz, Cr1l, Cracdl, Cracr2b, Cradd, Crb2, Creb3l1, Creb3l4, Crip1, Crip2, Crls1, Crp, Crtap, Crybg1, Cryzl1, Csad, Csdc2, Csf1, Csf1r, Cspg4, Cspg4b, Cspp1, Csrp1, Cstb, Ctbp2, Ctcf, Ctdsp1, Ctdsp2, Ctdspl, Ctf1, Ctla2a (PMID 33387578)
- Ctnna1, Ctnnal1, Ctnnbl1, Ctnnd1, Ctps2, Ctsk, Ctsll3, Cttn, Cubn, Cuedc1, Cuedc2, Cul4b, Cul5, Cul7, Cux1, Cwc22, Cwc27, Cxadr, Cxcl13, Cxcl16, Cxcl17, Cxcr2, Cxxc1, Cxxc5, Cyb561, Cyb561d2, Cyb5a, Cyb5d1, Cyb5r2, Cyba, Cybrd1, Cyct, Cyfip1, Cyp11b1, Cyp11b2, Cyp11b3, Cyp1b1, Cyp2t1, Cysltr1, Dab2, Dact1, Dact2, Dalrd3, Dap, Dapk1, Dapp1, Dars1, Dars2, Daw1, Daxx, Dazap2, Dbf4, Dbi, Dbn1, Dbndd1, Dbndd2, Dcaf11, Dcaf4, Dchs1, Dclk1, Dcps, Dctd, Dctn6, Ddah2, Ddb1, Ddc, Ddr2, Ddx1, Ddx10, Ddx17, Ddx28, Ddx39b, Ddx41, Ddx46, Ddx47, Ddx5, Ddx51, Ddx55, Decr1, Dedd, Def8, Degs1l2, Dennd1b, Dennd2a, Dennd2d, Dennd3, Dennd4c, Depdc1, Depdc1b, Des, Det1, Dffb, Dgcr8, Dhdds, Dhrs1, Dhrsx, Dhx35, Dhx40, Dhx8, Dhx9, Dicer1, Dido1, Dip2a, Dis3, Dis3l, Disp1, Dlg3, Dlg4, Dlgap5, Dlx4, Dmap1, Dmkn, Dmtn, Dnaaf9, Dnai2, Dnaja1, Dnajc17, Dnajc25, Dnajc7, Dnal1, Dnali1, Dnase1, Dnlz, Dnm1, Dnttip1, Dnttip2, Dock1, Dock5, Dock7, Dock8, Dok7, Doxl2, Dpagt1, Dpep1, Dpep2, Dpep3, Dph1, Dph5, Dph6, Dpp9, Dppa4, Dpy19l3, Dpysl2, Dpysl3, Dram2, Dsc2, Dse, Dsel, Dsg2, Dsp (PMID 33387578)
- Dst, Dtx2, Dtx3l, Dtx4, Duox2, Dus3l, Dusp18, Dync1i2, Dync2h1, Dync2i1, Dyrk1b, Dyrk2, Dzip1l, Ebi3, Ecd, Echdc1, Echdc3, Ecscr, Ect2, Eef1akmt1, Eef1akmt2, Eef1akmt3, Eef1d, Eef2k, Eeig1, Drc8, Efcab7, Efemp2, Efhd2, Efl1, Efna1, Efna4, Efnb2, Efnb3, Egfl6, Egfl8, Ehd2, Ehd3, Ehmt2, Eid1, Eif1a, Eif2a, Eif2ak4, Eif3m, Eif4a3, Eif4b, Eif4e2, Eif4g1, Eif5b, Eipr1, Elfn1, Elk3, Elk4, Ell3, Elmo3, Eln, Elp2, Elp6, Eme2, Emilin1, Emilin2, Eml1, Eml3, Emp1, Emp2, Emp3, Emx2, Enah, Enc1, Eng, Eno1, Enox1, Enpp2, Enpp3, Enpp4, Entpd1, Entpd3, Entrep3, Eogt, Epb41l4a, Epb42, Epcip, Epha1, Epm2aip1, Eps15, Eps8, Eps8l2, Epsti1, Ercc1, Erf, Ergic1, Ergic3, Eri2, Ermn, Ervv-2, Esam, Esco1, Esd, Esf1, Espl1, Espn, Esr1, Esrp2, Ess2, Esyt3, Etfbkmt, Ets1, Etv1, Etv6, Eva1b, Evc2, Ewsr1, Exd2, Exo5, Exoc7, Exosc10, Exosc3, Exosc4, Exph5, Eya3, Eya4, Ezr, F2rl1, F3, Tf, F8, Faah, Faap20, Fads2, Fah, Fahd2a, Fam110a, Fam110c, Fam114a1, Tcaf2, Fam117b, Niban2, Fam131b, Timcc, Fam149a, Fam151a, Fam151b, Fam168a, Fam169a, Fam180a, Fam181b, Fam184a, Fam193a, Gask1b, Tasor, Tasor2 (PMID 33387578)
- Mims1, Fam32a, Fam3d, Fam43b, Dipk1c, Lratd2, 4921524L21Rikl2, Fanci, Farp1, Fastkd2, Fat2, Faxdc2, Fblim1, Fbln2, Fbn1, Fbp1, Fbp2, Fbxl19, Fbxl20, Fbxl5, Fbxl8, Fbxo11, Fbxo16, Fbxo17, Fbxo30, Fbxw17, Fcf1, Fcgr2a, Fcho2, Fcmr, Fdx1, Fdx2, Fdxacb1, Fer, Fermt1, Fermt2, Fermt3, Fez2, Fgd1, Fgd3, Fgf1, Fgf12, Fgf19, Fgf2, Fgf22, Fgf5, Fgfbp1, Fgg, Fgr, Fhad1, Fhdc1, Fhip2a, Fhl1, Fibin, Fibp, Fign, Filip1, Fis1, Fjx1, Fkbp10, Fkbp14, Fli1, Flii, Flnc, Flot1, Flot2, Flrt2, Flywch1, Fmnl1, Fmod, Fnbp4, Fndc1, Fndc5, Focad, Folr1, Foxe1, Foxm1, Foxn3, Foxo4, Foxp1, Foxq1, Foxs1, Fpgs, Fpr2l1, Fras1, Frem1, Frem2, Frg1, Frg1-ps1, Frk, Frmd4b, Frrs1, Fry, Fsip2, Fst, Fstl1, Ftsj1, Ftsj3, Fubp1, Fuca2, Fundc1, Furin, Fut2, Fut4, Fut7, Fut8, Fxyd1, Fxyd3, Fxyd5, Fzd2, Fzd6, Fzr1, G2e3, G4, Gab2, Gabbr1, Gabpb2, Gabra1, Gal3st2, Galk1, Galnt1, Galnt14, Galnt16, Galnt7, Galntl5, Galr2, Galt, Garin1a, Gas1, Gas7, Gata3, Gata4, Gata6, Gatad2b, Gatc, Gba1, Gbp1, Gbp2, Gbp3, Gbp5, Gbp6, Gcc2, Gchfr, Gckr, Gcn1, Gcnt2, Gdf1, Gdf6, Gdi2, Gdpd2 (PMID 33387578)
- Gfus, Ggact, Ggnbp1, Ggps1, Ggta1, Ghrh, Gin1, Gip, Gipc3, Gja1, Gjb3, Gjc2, Gkap1, Gli1, Gli2, Glipr1, Glis2, Glod4, Glt8d1, Glt8d2, Gmeb1, Gmfg, Gmip, Gna14, Gna15, Gnai3, Gnas, Gnat1, Gnb1, Gnb4, Gng10, Gng3, Gng8, Gnl1, Golga2, Golgb1, Golph3, Golph3l, Gorab, Got1l1, Gpalpp1, Gpat3, Gpn1, Gpr146, Gpr156, Gpr162, Gpr21, Gpr27, Gpr37, Gpr39, Gpr84, Gpr88, Gprasp2, Gprasp3, Gprc5a, Gps1, Gpt, Gpx7, Gpx8, Gramd4, Tamalin, Grb10, Grhl2, Grhl3, Grik5, Grin2d, Grin3b, Grm4, Gsdmd, Gskip, Gspt1, Gsr, Gsta1, Gsta4, Gsta6, Gstm1, Gstm7, Gstt1, Gstt3, Gtf2h2, Gtf2i, Gtf2ird1, Gtf3c6, Guf1, Gulp1, Gusb, Gypc, Gys1, Gzmk, H2ax, H2bc21, H2bc4, H3c13, H3f3a, H3f3c, H4c14, Hacd1, Hacd4, Haghl, Hbp1, Hcfc1r1, Hdac1, Hdac8, Hdgf, Heatr1, Heatr4, Heatr6, Helz, Hfe, Hhat, Hhatl, Hhipl1, Hibch, Hip1, Hipk2, Hipk4, Hirip3, Hist1h2af, Hist3h2ba, Hjurp, Hk1, Hltf, Hlx, Hm13, Hmga2, Hmgb2, Hmgb2l1, Hmgb2-ps6, Hmx2, Hnf4g, Hnrnpa1, Hnrnpa2b1, Hnrnpd, Hnrnpdl, Hnrnph1, Hnrnph2, Hnrnph3, Hnrnpk, Hnrnpll, Hnrnpm, Hnrnpr, Hnrnpu, Hnrnpul1, Hoga1, Hoxa10, Hoxa3, Hoxa6, Hoxa7, Hoxb2, Hoxb3 (PMID 33387578)
- Hoxb5, Hoxb6, Hoxb8, Hoxc10, Hoxc12, Hoxc9, Hoxd10, Hoxd12, Hoxd4, Hoxd9, Hp1bp3, Hpcal4, Hpgd, Hps3, Hr, Hrct1, Hsd11b1, Hsd17b4, Hsd3b7, Hsp90ab1, Hsp90b1, Hspa12b, Hspb2, Hsph1, Htr4, Htra3, Hyal2, Hyi, Ibtk, Icam2, Ice2, Cilk1, Id3, Ier5l, Ifi27, Ifi44, Ifi44l, Ifi47, Ifih1, Ifit1bl, Ifitm2, Ifitm3, Ifnar2, Ifnlr1, Ift70a1, Ift70b, Ift74, Iftap, Igdcc4, Igf1, Igf2, Igf2bp1, Igf2bp3, Igf2r, Igfbp2, Igfbp4, Igfbp6, Iglon5, Igsf11, Igsf3, Igsf6, Igsf9, Iho1, Ikbke, Ikzf1, Il10rb, Il15, Il16, Il17b, Il17re, Il18r1, Il19, Il1b, Il1r1, Il1rl1, Il1rl2, Il1rn, Il20rb, Il22ra1, Il22ra2, Il23a, Il24, Il36g, Il3ra, Il6r, Ildr2, Incenp, Inhba, Inhbe, Ino80, Ino80b, Ino80c, Ino80e, Inpp1, Inpp5d, Inpp5e, Inpp5f, Inpp5j, Inppl1, Insyn2a, Ip6k1, Ip6k2, Ip6k3, Ipo4, Iqce, Iqgap2, Irak1bp1, Ireb2, Irf2bpl, Irf9, Irgc, Irgm, Irs1, Ism2, Isy1, Isyna1, Itga11, Itga9, Itgb4, Itgb6, Itgb7, Itgb8, Itih4, Itpkb, Itpr2, Itpripl2, Jade1, Jade2, Jmy, Jph4, Jrk, Kank1, Kat14, Kat2a, Kbtbd4, Kcna4, Kcnb1, Kcnd1, Kcne2, Kcne3, Kcnh2, Rerg, Kcnk18, Kcnk6, Kcnn4, Kcnv1, Kctd11, Kctd14, Kctd15, Kctd2, Poglut3 (PMID 33387578)
- Kdelr3, Kdm2a, Kdm3b, Kdm4a, Kdm5a, Kdm6b, Keap1, Khdrbs1, Khnyn, Kiaa0825, Kif18a, Kif19, Kif1c, Kif20a, Kif20b, Kif22, Kif23, Kif4a, Kif5a, Kifap3, Kifc1, Kifc3, Kir3dl1, Klf10, Klf8, Klhdc2, Klhdc4, Klhdc8a, Klhdc8b, Klhl13, Klhl23, Klhl3, Klhl34, Klhl36, Klhl42, Klhl5, Klk10, Klk14, Kmt2a, Kmt2e, Kmt5a, Kmt5b, Knop1, Knstrn, Kpna2, Krabd3, Krit1, Krr1, Krt10, Krt13, Krt14, Krt15, Krt17, Krt18, Krt19, Krt35, Krt42, Krt7, Krt71, Krt75, Krt76, Krt8, Krt80, Krt88, Ktn1, Kyat1, L3mbtl2, L3mbtl3, Lacc1, Lactb2, Lad1, Lamb3, Lamc2, Lamtor5, Lancl2, Lancl3, Laptm4a, Laptm4b, Large2, Larp7, Lbh, Lck, Lcn2, Ldhc, Ldlrad4, Lefty1, Leng9, Leo1, Lgals1, Lgals2, Lgals3bp, Lgals7, Lgals8, Lgals9, Lgalsl, Lgi4, Lhx4, Lig3, Limch1, Limk2, Lin9, Lipe, Lix1l, Llph, Lmbrd1, Lmcd1, Lmna, Lmnb1, Lnx1, Lnx2, Lpar1, Lpar4, Lpar6, Lpcat3, Lpgat1, Lpin3, Lrch2, Lrfn1, Lrfn3, Lrfn4, Lrp1, Lrp10, Lrrc1, Lrrc27, Lrrc29, Lrrc41, Lrrc42, Lrrc45, Lrrc47, Lrrc49, Lrrc61, Lrrc74b, Lrrc75b, Lrrc8c, Lrrc8e, Lrrcc1, Lrrfip1, Lrrk1, Lrrk2, Lrrn4, Lrwd1, Lsg1, Lsm7, Lsp1, Lsr, Ltbp1, Ltbp2, Ltbp3, Ltbp4, Ltbr (PMID 33387578)
- Ltn1, Ltv1, Luc7l3, Lurap1, Lurap1l, Lvrn, Ly6c, Ly6cl1, Ly6e, Lypd6b, Lyrm2, Lysmd1, Lysmd2, Lyve1, Lztfl1, Lztr1, Lzts2, Cfap91, Macroh2a2, Madd, Maea, Mag, Magea13, Mageb16, Mageb4, Maged1, Maged2, Mageh1, Magi1, Magohb, Mal2, Malsu1, Mamdc4, Maml2, Mamstr, Man2a2, Manbal, Maoa, Map1a, Map1s, Map2k1, Map2k5, Map2k6, Map3k1, Map3k10, Map3k12, Map3k5, Map4k1, Map6, Map7, Mapk10, Mapk11, Mapk1ip1l, Mapkapk3, Marcksl1, Mark1, Marveld1, Marveld3, Mat2a, Matr3, Mau2, Mb21d2, Mbd2, Mbip, Mblac1, Mbnl1, Mbnl3, Mbtd1, Mbtps1, Mbtps2, Mcc, Mcemp1, Mcmbp, Mcts1, Mdfi, Mdn1, Me2, Mecom, Med12, Med16, Med23, Med24, Med6, Med8, Medag, Mef2a, Megf10, Megf6, Meis1, Meltf, Metap2, Metap2-ps1, Mettl1, Mettl14, Mettl18, Mettl21a, Mettl25, Mettl4, Mettl9, Mfap4, Mfap5, Mfn2, Mfng, Mfsd12, Slc33a2, Slc61a1, Mgat3, Mgat4b, Mgat4d, Mgst1, Mical1, Mical2, Micu2, Miip, Mill1, Mindy1, Mindy4, Mis18bp1, Mix23, Mki67, Mkx, Mlh3, Mlkl, Mlx, Mmachc, Mmd, Mme, Mmp14, Mmp16, Mmp19, Mmp2, Mn1, Mnda, Mob3b, Mob3c, Mocs1, Mog, Morc2, Morf4l2, Morn4, Mov10, Mpdz, Mppe1, Mpped2, Mpzl2, Mr1, Mras, Mre11, Mrgprf, Mrgprx1 (PMID 33387578)
- Mroh2a, Mrpl11, Mrpl19, Mrpl20, Mrpl22, Mrpl24, Mrpl27, Mrpl36, Mrpl45, Mrpl48, Mrps11, Mrps18a, Mrps28, Mrps31, Ms4a10, Ms4a18, Ms4a7, Msantd3, Msantd4, Msc, Msh6, Msi1, Msl1, Msl3l2, Mst1r, Mta2, Mta3, Mtap, Mterf2, Mthfd2l, Mthfs, Mtif2, Mtif3, Mtmr11, Mtmr3, Mtmr4, Mtmr7, Mto1, Mtrex, Mtrf1, Mtus1, Mtus2, Mtx1, Mtx3, Muc15, Musk, Mustn1, Mvb12a, Mvb12b, Mvp, Mxd4, Mxra8, Mybbp1a, Mybphl, Myd88, Myg1, Mylk2, Mylk3, Myo18a, Myo1c, Myo5b, Myo7a, Myof, Mypop, Mzt2, N4bp2, Naa15, Naa25, Nab1, Nab2, Naca, Nagpa, Nanog, Naprt, Nasp, Nat10, Nat14, Nat8f3, Nat8f4, Nat8f5, Nav1, Nbas, Nbl1, Nbn, Ncf2, Nck1, Nckap5, Ncoa6, Ncor2, Ncs1, mt-Nd3, mt-Nd4l, Ndc80, Ndrg1, Ndrg2, Ndufaf1, Ndufaf6, Ndufb4, Ndufs1, Ndufs2, Ndufs8, Nedd9, Neil1, Neil2, Nek3, Nek4, Nek6, Nelfb, Nemp2, Nes, Net1, Neurl1b, Nf1, Nfat5, Nfatc4, Nfia, Nfib, Nfic, Nfix, Nfkb1, Nfkbiz, Nfyc, Nherf1, Nherf2, Nhsl3, Nicn1, Nid1, Nif3l1, Nifk, Ninl, Nip7, Nipal2, Nipsnap1, Nisch, Nkain4, Nkapd1, Nkx2-1, Ttf1, Nkx2-2, Nkx2-3, Nln, Nlrp1a, Nmd3, Nme1, Nme2, Nme3, Nme6, Nme7, Nmi, Nnt, Noc2l (PMID 33387578)
- Nod1, Nodal, Nol12, Nol4l, Nol7, Nol8, Nop2, Nop53, Npas1, Npepps, Npr1, Npr3, Nr0b2, Nr1h3, Nr1h4, Nr1i3, Nr2c1, Nr3c1, Nr5a1, Nradd, Nras, Nrde2, Nrk, Nrm, Nrp2, Nsd1, Nsmaf, Nsrp1, Nsun4, Nt5c, Nt5c1b, Nt5dc1, Ntf3, Ntf4, Nthl1, Ntm, Ntmt2, Ntn3, Ntn4, Ntsr1, Nuak1, Nubpl, Nucb2, Nucks1, Nudt14, Nudt15, Nudt18, Nudt22, Nuggc, Numa1, Nup210, Nup214, Nup88, Nusap1, Nutm1, Nxpe2, Nynrin, Obsl1, Ocln, Odad4, Odr4, Ogn, Olah, Olfml2a, Olfml3, Ophn1, Oplah, Oprk1, Orc4, Osbpl5, Osbpl9, Oscp1, Osr1, Otud5, Ovol2, Oxld1, Oxsr1, P2rx7, P2ry10, P2ry10b, P3h4, P4ha1, P4ha2, P4ha3, Pabpn1, Pacsin3, Padi3, Pafah1b3, Pafah2, Paics, Pak1ip1, Pak3, Pak4, Pak6, Palm2akap2, Palldl1, Palm, Pan3, Pank1, Papola, Pappa, Paqr6, Paqr8, Pard6b, Parl, Parp10, Parp12, Parp16, Parp8, Parp9, Parva, Patj, Patl1, Patz1, Pawr, Pax8, Pbdc1, Pbld1, Pbrm1, Pbx1, Pcbp4, Pcdh18, Pcdha10, Pcdha11, Pcdha12, Pcdha13, Pcdha4, Pcdha6, Pcdha7, Pcdha8, Pcdha9, Pcdhac1, Pcdhac2, Pcdhb10, Pcdhb14, Pcdhb2, Pcdhb20, Pcdhb21, Pcdhb22, Pcdhb3, Pcdhb5, Pcdhga4, Pcdhgb1, Pcdhga8, Pcdhgb6, Pced1b, Pcgf2, Pcgf6, Pcif1, Pcm1 (PMID 33387578)
- Pcnx2, Pcolce, Pcolce2, Pcsk4, Pctp, Pcyt1b, Pdcd10, Pdcd4, Pdcl3, Pde11a, Pde4b, Pde4d, Pdf, Pdgfb, Pdgfc, Pdgfd, Pdgfrb, Pdgfrl, Pdia3, Pdia4, Pdia6, Pdlim2, Pdlim3, Pdlim4, Pdpn, Pds5b, Pdzd2, Pdzd7, Pear1, Pef1, Peg12, Peli2, Penk, Pes1, Pex2, Pfas, Pfdn6, Pfkl, Pfn1, Pgam1, Pgghg, Pgm2, Phactr2, Phax, Phc1, Pheta2, Phf11, Phf14, Phf19, Phf2, Phf21a, Phf23, Phf8, Phkg2, Phldb1, Phyhd1, Phykpl, Pi4kb, Pianp, Pias1, Pick1, Pif1, Pigp, Pigu, Pigw, Pik3c2b, Pik3ip1, Pimreg, Pink1, Pip4k2b, Pir, Pitpna, Pkd1l1, Pkd1l2, Pkd2, Pkhd1l1, Pkm, Pla2g2a, Pla2g2d, Pla2g3, Pla2g4a, Pla2g5, Pla2r1, Plaa, Plac1, Plac9, Plagl1, Plaur, Plcd1, Plec, Plekha2, Plekha4, Plekhg1, Plekhg3, Plekhg5, Plekhg6, Plekho1, Plin2, Plin3, Plk1, Plk4, Plp1, Plpp1, Plpp7, Plppr3, Plscr1, Plscr2, Plscr3, Plscr4, Plxdc1, Plxdc2, Plxna1, Plxna4, Plxnb1, Pmf1, Pmp22, Pnisr, Pnma2, Pnma8b, Pnp, Pnpla1, Pnpla7, Pnrc2, Podxl, Pogk, Poglut1, Polg2, Poll, Polr1a, Polr1g, Polr1h, Polr3b, Pomk, Pomt1, Pop1, Pop4, Pop7, Porcn, Pou2af3, Pou6f1, Pp2d1, Ppa2, Ppan, Ppdpf, Ppfibp1, Ppfibp2, Ppid, Ppig, Ppil3, Ppl (PMID 33387578)
- Ppp1cc, Ppp1r14b, Ppp1r14c, Ppp1r16a, Ppp1r18, Ppp1r35, Ppp1r9a, Ppp2r3c, Ppp2r5a, Ppp4c, Ppp4r1, Ppp5c, Ppp6r3, Pprc1, Ppt2, Prc1, Prdm10, Prdm15, Prdm16, Prdx2, Prdx6, Prelp, Prg4, Prickle1, Prickle3, Prkar1a, Prkar1b, Prkcz, Prkd3, Prkra, Prmt1, Prmt3, Prmt6, Proca1, Procr, Prorp, Prorsd1, Prpf3, Prpf40a, Prpf8, Prr11, Prr15, Prr15l, Prr5, Prr5l, Prrc1, Prrg1, Prrg2, Prrt1, Prrt2, Prss12, Prss23, Prune1, Prxl2c, Psd4, Psenen, Psma5, Psma6, Psma8, Psmb10, Psmb8, Psmc6, Psmd12, Psmd6, Psmd9, Psme1, Psmg2, Psrc1, Pstpip1, Ptafr, Ptbp2, Ptgds, Ptger1, Ptges2, Ptges3l, Ptgfrn, Ptgir, Ptk2b, Ptk7, Ptma, Ptn, Ptov1, Ptpa, Ptpmt1, Ptpn6, Ptpn9, Ptprd, Ptprf, Ptprv, Ptprz1, Ptrh2, Ptrhd1, Pttg1, Ptx3, Pum1, Pum2, Pus1, Pus7l, Pwp1, Pwp2, Pwwp2b, Pyroxd1, Pyroxd2, Qng1, Qrich1, Qrsl1, Qser1, Qtrt1, Rab11b, Rab13, Rab14, Rab18, Rab19, Rab25, Rab2a, Rab32, Rab33a, Rab34, Rab3b, Rab4b, Rab5b, Rab5c, Rab6b, Rab7b, Rab8a, Rab8b, Rab9a, Rabep2, Rabggta, Rabl3, Rad21, Rad23b, Rag2, Rai14, Ralb, Ralgapa1, Ramp2, Ranbp1, Ranbp2, Rangap1, Rap2c, Rapgef4, Rara, Rarg, Rarres2, Rars2, Rasal1, Rasgrp2, Rasl10b, Rasl11a (PMID 33387578)
- Rassf2, Rassf9, Rbbp4, Rbbp7, Rbbp9, Rbfox1, Rbfox2, Rbis, Rbks, Rbl2, Rbm12, Rbm12b, Rbm20, Rbm25l1, Rbm26, Rbm47, Rbm5, Rbm6, Rbms1, Rbms2, Rbms3, Rbmx, Rbp1, Rbp2, Rbpms, Rcbtb1, Rcbtb2, Rcc1l, Rcc2, Rcn1, Rcn3, Rcor1, Rcsd1, Rec8, Ren, Rep15, Repin1, Rere, Resf1, Retreg2, Rex1bd, Rex2l3, Rexo2, Rflnb, Rfx5, Rgcc, RGD1309362, Rgl2, Rgs14, Rgs19, Rgs2, Rgs20, Rgs3, Rgs7bp, Rhoa, Rhobtb1, Rhoj, Rhoxf5, Ribc1, Rida, Rig1, Rilpl1, Rilpl2, Rimbp3, Rimklb, Rin2, Rin3, Ripor1, Rlim, Rnase4, Rnaseh2b, Rnf112, Rnf113a1, Rnf13, Rnf139, Rnf144a, Rnf144b, Rnf145, Rnf150, Rnf180, Rnf214, Rnf217, Rnf220, Rnf26, Rnf39, Rnf43, Rnh1, Rnmt, Rnpepl1, Rock2, Ror1, Rorc, Rpain, Rpf1, Rpf2, Rpgr, Rpl10l, Rpl21, Rpl22, Rpl24l1, Rpl34, Rpl39l1, Rpl7l1, Rpn1, Rpp14, Rpp38, Rps19bp1, Rps25, Rps6, Rps6ka3, Rps6ka4, Rps6ka6, Rps6kc1, Rrad, Rragd, Rrbp1, Rreb1, Rrp12, Rrp15, Rsbn1, Rsf1, Rsl1d1, Rspo1, RT1-DMb, RT1-M3-1, RT1-S3, RT1-T24-1, RT1-T24-3, Rtca, Rtkn, Rtn2, Rtp4, Rubcnl, Rufy1, Rundc1, Rundc3a, Runx1t1, Rusc2, Ruvbl1, Ruvbl1-ps1, Rwdd2b, Rxra, Ryk, S100a1, S100a13, S100a10, S100a11, S100a16, S100a3, S100a4, S100a6 (PMID 33387578)
- S100a8, S100a9, Sae1, Safb, Samd11, Sap30l, Sardh, Sarnp, Sart1, Sass6, Sbf2, Sbno2, Sbsn, Sbspon, Scara5, Scarb1, Scarf2, Sccpdh, Scd2, Scfd1, Scfd2, Scmh1, Scn2a, Scn4b, Scrn1, Scrn2, Sctr, Scx, Scyl1, Sdc4, Sde2, Sdf4, Sdha, Sec14l1, Sec16b, Sec23ip, Sec24b, Sec24c, Sec24d, Sec31a, Sec31b, Sec61b, Sec61g, Selenok, Selenon, Sema3a, Sema3b, Sema3d, Sema3e, Sema3f, Sema4c, Sema4d, Senp3, Senp6, Senp7, Sephs1, Sephs2, Septin11, Septin2, Septin4, Septin5, Serp2, Serpina11, Serpina9, Serpinb10, Serpinb1a, Serpinb8, Serpinb9, Serpinc1, Serpinf1, Serpinh1, Sestd1, Set, Setd5, Setd7, Setdb1, Setl2, Sf3a3, Sf3b1, Sf3b2, Sf3b3, Sf3b6, Sfi1, Sfmbt2, Sfr1, Sfswap, Sft2d1, Sfxn1, Sfxn3, Sgce, Sgcg, Sgk3, Sgo2, Sgsm2, Sh2d4a, Sh3bgrl, Sh3bgrl3, Sh3bp2, Mnmip1, Sh3gl2, Sh3kbp1, Sh3pxd2a, Sh3pxd2b, Sh3rf2, Sh3tc1, Sh3tc2, Shc1, She, Shisa5, Shkbp1, Shroom2, Shtn1, Siah1, Siglecg, Sik3, Sim1, Sinhcaf, Sirt5, Sirt6, Sit1, Ska2, Slamf8, Slc10a4, Slc14a1, Slc15a3, Slc16a13, Slc16a4, Slc17a9, Slc1a3, Slc1a7, Slc22a25, Slc24a5, Slc25a12, Slc25a13, Slc25a2, Slc25a23, Slc25a24, Slc25a26, Slc25a38, Slc25a45, Slc26a1, Slc26a6, Slc28a1, Slc28a2, Slc2a10, Slc2a3, Slc2a5, Slc35d2, Slc36a4, Slc38a1 (PMID 33387578)
- Slc38a2, Slc39a10, Slc39a13, Slc39a5, Slc39a7, Slc39a8, Slc43a2, Slc44a2, Slc44a3, Slc4a1, Slc51a, Slc52a3, Slc5a1l1, Slc6a14, Slc6a16, Slc7a2, Slc7a6, Slc7a7, Slc7a9, Slfn2, Slfn5, Slfnl1, Slitrk5, Smad5, Smad6, Smad7, Smad9, Smarca1, Smarca4, Smarcad1, Smarcal1, Smarcb1, Smarcc1, Smarcd2, Smarcd3, Smarce1, Smco2, Smco4, Smim1, Smim11, Smim22, Smim26, Smim3, Smo, Smpdl3b, Smtnl2, Smu1, Smurf1, Smyd5, Snapc3, Sncaip, Snrnp200, Snrnp35, Snrnp40, Snrpd1, Snx1, Snx10, Snx12, Snx27, Snx33, Snx4, Snx9, Socs2, Socs5, Sod3, Son, Sorbs3, Sort1, Sox12, Sox5, Sp100, Sp110, Sp2, Sp6, Spaca5, Spaca6, Sparc, Spata13, Spata21, Spata24, Spata33, Spatc1, Spats2l, Spcs2, Spdl1, Speg, Spg11, Spg21, Sphk1, Spin1, Spink4, Spink5, Sppl2a, Sppl3, Spred2, Spryd3, Spryd4, Spsb1, Spsb2, Src, Srek1ip1, Srgap1, Srgap3, Sri, Srpx, Srsf1, Srsf3, Srsf9, Ssb, Ssbp1, Ssbp4, Ssh1, Ssh3, Ssmem1, Ssr2, Ssrp1, St13, St3gal1, St3gal2, St3gal4, St3gal6, Dennd2b, St6gal1, St6galnac6, Stag1, Stag2, Stambpl1, Star, Stard10, Stard4, Stat3, Stat5a, Stat5b, Stat6, Stc2, Steap1, Steap4, Stk26, Stk36, Stk38, Stmnd1, Ston1, Strip1, Stx1b, Stx4, Stx7, Stxbp2, Suclg2, Sulf1, Sult2b1 (PMID 33387578)
- Sult6b2, Sumf1, Sumo4, Sun2, Supt16h, Supt7l, Susd3, Sv2a, Svil, Syce2, Syk, Syn3, Sync, Syncrip, Syne1, Syne3, Syne4, Synj2, Synpo, Syt7, Syt8, Sytl3, Tab1, Tacc2, Tacc3, Tada3, Taf7, Taf9, Tagap, Tagln2, Taldo1, Taok1, Tap2, Tapbp, Tapbpl, Tardbp, Tars1, Tax1bp1, Tbc1d10c, Tbc1d14, Tbc1d21, Tbc1d22a, Tbc1d25, Tbc1d2b, Tbca, Tbkbp1, Tbl1x, Tbl1xr1, Tbl3, Tbrg1, Tbx15, Tbxas1, Tcea3, Tceal1, Tceal3, Tceal5, Tceal6, Tceal8, Tceanc, Tceanc2, Tcerg1, Tcf21, Tcf23, Tcf4, Tcf7, Tcof1, Tcp1, Tcp11l1, Tdrd3, Tdrp, Tead2, Tectb, Tek, Tekt2, Tekt5, Tenm3, Tenm4, Tent5a, Tet1, Tfap4, Tfeb, Tfg, Tgfa, Tgfb1i1, Tgfbi, Tgfbr2, Tgif1, Tgif2, Tgm2, Tgm4, Thap3, Thap4, Thbs1, Them5, Thoc2, Thoc5, Thoc6, Thrap3, Thtpa, Thumpd2, Tia1, Tigd5, Timd2, Timm10, Timp2, Timp3, Tipinl1, Tjp1, Tjp2, Tkfc, Tkt, Tlcd2, Tlcd3b, Tle6, Tlk1, Tlk2, Tln1, Tlr3, Tlr4, Tlr5, Tlr6, Tm4sf1, Tm4sf4, Tm7sf3, Tmcc3, Tmed10, Tmed5, Tmem100, Tmem108, Tmem109, Tmem119, NEWGENE_1311937, Tmem138, Tmem140, Tmem147, Tmem150b, Tmem151a, Tmem165, Tmem17, Sting1, Tmem176a, Tmem176b, Tmem178a, Tmem198b, Tmem204, Tmem216, Tmem223, Tmem229b, Tmem252, Tmem254 (PMID 33387578)
- Tmem255b, Tmem270, Tmem37, Tmem39a, Tmem51, Tmem62, Tmem63a, Tmem63c, Tmem9, Tmem98, Tmie, Tmlhe, Tmod3, Tmod4, Tmpo, Tmprss6, Tmprss9, Tmsb4x, Tmt1a, Tmt1b, Tmub1, Tnfaip1, Tnfaip8, Tnfaip8l3, Tnfrsf1a, Tnfrsf25, Tnfrsf26, Tnfsf10, Tnfsf12, Tnfsf13, Tnip1, Tnk1, Cnot12, Tnnc1, Tnni1, Tnnt2, Tnnt3, Tnpo3, Tnrc18, Tnrc6a, Tns1, Tns2, Tns3, Tns4, Tomm40l, Tomm7, Tor4a, Tp53, Tp53bp1, Tp63, Tpbg, Tpd52l2, Tpgs1, Tpm1, Tpm2, Tpp2, Tprg1, Tprkb, Tpx2, Traf1, Traf3ip2, Trak1, Trak2, Tram2, Trappc2, Trappc2b, Trdmt1, Trerf1, Trib1, Trib2, Trim16, Trim29, Trim35, Trim44, Trim59, Trim6, Trim65, Trim69, Trim71, Trim8, Trip11, Trip12, Trip6, Trmt1, Trmt10a, Trpc4ap, Trpm5, Trps1, Trub2, Tsfm, Tsku, Tspan2, Tspan4, Tspan8, Tspyl1, Tspyl4, Tsr1, Tstd3, Ttc21b, Ttc22, Ttc23, Ttc27, Ttc33, Ttc39a, Ttc5, Ttc7b, Ttc8, Ttk, Ttyh1, Tub, Twist1, Txndc15, Txndc5, Tyw3, Tyw5, U2af1l4, U2af2, Uaca, Ube2c, Ube2d2, Ube2e1, Ube2e2, Ube2l3, Ube2q1, Ube2r2, Ube3c, Ube3d, Ube4b, Ubqln4, Ubr1, Ubtf, Ubxn1, Ubxn4, Ubxn6, Ubxn8, Uckl1, Ucp2, Uevld, Ugdh, Ugp2, Ugt1a1, Ugt1a2, Ugt1a3, Ugt1a5, UGT1A6, Ugt1a7c, Ugt1a8, Ugt1a9, Ulk3, Unc5c (PMID 33387578)
- Unc5cl, Unc93b1, Ung, Upk1b, Upk3b, Uprt, Uqcc3, Uqcrc2, Urb2, Urod, Usf1, Uso1, Usp14, Usp19, Usp24, Usp3, Usp35, Usp40, Usp43, Usp48, Usp5, Usp50, Usp54, Usp6nl, Usp7, Usp9x, Uspl1, Utp14a, Utp18, Utp20, Utp25, Utp4, Uvrag, Uxt, Vamp5, Vamp8, Vangl2, Vapb, Vash2, Vasn, Vasp, Vav3, Vbp1, Vegfb, Veph1, Vezf1, Vgf, Vgll4, Vill, Vim, Vipas39, Vnn1, Vps26c, Vps33b, Vps35l, Vps36, Vps37d, Vps45, Vps4b, Vps50, Vps52, Vps53, Vps54, Vps72, Vps9d1, Vsig10, Vsir, Vstm2l, Vstm5, Vwa5a, Vwa7, Vwf, Wasf2, Washc2c, Washc5, Wbp1l, Wdr1, Wdr11, Wdr12, Wdr20, Wdr35, Wdr36, Wdr4, Wdr41, Wdr43, Wdr55, Wdr5b, Wdr6, Wdr81, Wdr83, Wee1, Wfdc1, Wfdc18, Wipf1, Ccn4, Ccn5, Wnt2b, Wnt5a, Wt1, Wtap, Wwc3, Wwp2, Xaf1, Xbp1, Xdh, Xpo7, Xrcc1, Xrn1, Xrn2, Yap1, Yipf2, Yipf5, Yju2, Ylpm1, Yme1l1, Ypel2, Ythdf2, Ywhae, Ywhag, Ywhaz, Zbed3, Zbtb2, Zbtb26, Zbtb3, Zbtb38, Zbtb4, Zbtb45, Zbtb46, Zbtb47, Zbtb7b, Zbtb8a, Zbtb8os, Zc3h12a, Zc3h4, Zc3hav1, Zc3hav1l, Zcchc3, Zcchc4, Zcwpw1, Zdhhc19, Zdhhc20, Zdhhc22, Zeb2, Zfat, Zfhx3, Zfhx4, Zfp1, Zfp112, Zfp133, Zfp143 (PMID 33387578)
- Zfp146, Zfp148, Zfp157, Zfp182, Zfp189, Zfp2, Zfp207, Zfp236, Zfp239, Zfp260, Zfp266, Zfp277, Zfp28, Zfp280b, Zfp286a, Zfp292, Zfp300, Zfp322a, Zfp326, Zfp335, Zfp354c, Zfp358, Zfp362, Zfp36l2, Zfp37, ZFP383, Zfp384, Zfp386, Zfp395, Zfp407, Zfp420, Zfp422, Zfp455, Zfp462, Zfp467, Zfp503, Zfp507, Zfp512b, Zfp518a, Zfp52, Zfp524, Zfp532, Zfp563, Zfp57, Zfp579, Zfp606, Zfp608, Zfp61, Zfp637, Zfp652, Zfp68, Zfp710, Zfp74, Zfp786, Zfp827, Zfp839, Zfp90, Zfp93, Zfp94, Zfta, Zfx, Zfyve9, Zhx2, Zmiz1, Zmym3, Zmym4, Zmynd11, Zmynd8, Znf48, Znf740, Znhit1, Znhit6, Zp3, Zscan2 (PMID 33387578)
- Abhd16b, Adam11, Adamts19, Ahsp, Alas2, Alpk2, Amdhd1, Ankrd55, Apoa1, Atp1b2, Baiap2l2, Bcl2l1-ps1, Bfsp2, C1qtnf2, Cabp5, Ca1, Ccr7, Cd247, Cd3e, Cd46, Cd6, Cdc25b, Cdkn1a, Chst4, Cimap1b, Col26a1, Ctla4, Ctsw, Dach1, Efcab3, Elovl5, Eml4, Faim, Fam131c, Sack1g, Glul, Gng4, HBA1, Hba-a1, Hba-a2, Hbb-b1, Hephl1, Ihh, Impg1, Insig1, Kirrel3, Klk1c9, Klrg2, Krt2, Lgals5, Lilrc2, Lyc2, Mir3064, Mup5, Nanos1, Nav3, Ncald, Nhs, Nim1k, Nrsn2, Nt5c1a, Oca2, Olfm1, Padi4, Papln, Paqr4, Pcdh7, Pcdhb11, Pcdhb19, Poc1b, Psd2, Ptk6, Rbp7, Ret, Rfx6, Rgs8, Rimbp2, Ror2, Rpl29l4, Rspo2, S1pr2, Sall2, Scube3, Sh3bp5, Shisa3, Slc13a3, Slc16a14, Slc1a2, Slc30a3, Slc34a2, Smim5, Spesp1, Srpk3, Ssc5d, Stac3, Tm7sf2, Tmem44, Tppp3, Ubap1l, Vxn, Wnt4, Wnt5b, Zfp541 (PMID 30723492)
- Aacs, Abca4, Acsl3, Adamts7, Angptl8, Apol9a, Arap1, Atp2b2, Banp, Bmf, Cdh1, Cdk2ap2, Cdt1, Cenpk, Cgn, Chrdl1, Cobl, Derl3, Dhcr7, Edar, Esrrg, Eva1a, Fahd1, Fdft1, Fdps, Gatad2a, Gprc5c, Gucy1b2, Hamp, Hao2, Hdhd3, Id2, Idi1, Igtp, Irx1, Islr, Kank2, Klf12, Lasp1, Ldlr, Lin7a, Mcm3, Mcm6, Mid1ip1, Mmab, Msmo1, Mvd, Mx1, Myrf, Ndst1, Nectin1, Nfe2, Nfx1, Nr1d1, Oaf, Oasl2, Or9s13, Otub2, P2ry2, Paqr7, Parp14, Pbx2, Pcsk9, Per2, Phlda3, Pik3ap1, Plxna2, Pnpla3, Pxylp1, Rad51d, Rassf3, Reg4, Ripk4, Rtn4rl1, Sebox, Sec14l2, Setdb2, Sfxn5, Sgk2, Shroom3, Sirpa, Slc13a2, Slc13a4, Slc29a1, Snx24, Sqle, Srebf2, Ssbp3, Stard13, Stc1, Tnfaip2, Tnfaip8l1, Trim47, Trpm3, Tuba4a, Ugt2b34, Wwc1, Xiap, Zbtb12, Zfpm1 (PMID 32479839)
- Mir128-1, Mir128-2, Mir1306, Mir142, Mir150, Mir151, Mir181a2, Mir181b1, Mir181b2, Mir181c, Mir181d, Mir324, Mir326, Mir328, Mir342, Mir351, Mir351-2, Mir363, Mir409, Mir423, Mir450b-1, Mir450b-2, Mir6328, Mir676, Mir702, Mir92b, Mir98, Mirlet7a-2, Mirlet7c-1, Mirlet7d, Mirlet7e, Mirlet7i (PMID 27397436)
- Alox5ap, Alpi, Bcl2l1, Ccr1, Cd3d, Cd79b, Cd86, Crispld2, Ddah1, Eno3, Ggt1, Grk5, Hk3, Hpgds, Hspa1a, Il1r2, Il1rap, Il9r, Jup, Lat, Ltb4r, Mmp9, Nrp1, Rnase6, RT1-DOa, Socs3, St8sia1, Tgm1 (PMID 19784758)
- Abcb11, Acadm, Acsl1, Aldh3a2, Cat, Ceacam1, Cyb5r3, Cyp2d3, Gjb1, Gpx1, Gstm3, Hibadh, Lipc, Maob, Mug1, Otc, Pygl, Slco1b2, Spin2b, Thrsp, Ttr, Txnrd1 (PMID 17522070)
- Acox2, Apobec1, Avpr1a, Bhmt, Ca3, Comt, Cxcl12, Cyp17a1, Fmo1, Hes6, Inmt, Lox, Me3, Nectin2, Nrep, Pklr, Sds, Sectm1b, Serpina6, Slc6a6, Smtn, Tsc22d1 (PMID 17202762)
- Apoa2, Asl, Cxcl10, Cyp2c23, Cyp2c7, Cyp3a23-3a1, Cyp7a1, Defb44, Fabp1, Gulo, Hmgcs2, Hsd17b2, Obp3, Selenop, Slc27a2 (PMID 15120968)
